MNXR178204: R167-RXN.c

Reaction: allolactose (MNXM1108189) + PD00763 (MNXM588836) = MONOMER0-159 (MNXM570854)
Not balanced or not checked.
Compounds:
- allolactose (MNXM1108189; chebi:36229), C12H22O11, charge 0, SMILES OC[C@H]1O[C@@H](OC[C@H]2OC(O)[C@H](O)[C@@H](O)[C@@H]2O)[C@H](O)[C@@H](O)[C@H]1O
- PD00763 (MNXM588836; seedM:cpd29464)
- MONOMER0-159 (MNXM570854; seedM:cpd29358)

The same reaction in each source database:
- ModelSEED rxn28135 (R167-RXN.c): allolactose + PD00763 = MONOMER0-159
